L-arginine degradation via AST pathway in Shewanella halifaxensis (strain HAW-EB4)

Class: Amino-acid degradation

Sub-pathway: L-glutamate and succinate from L-arginine
Step 2 of 5: N-succinylarginine dihydrolase, gene astB (Shal_1604), UniProt B0TP13, EC 3.5.3.23
  N(2)-succinyl-L-arginine + 2 H2O + 2 H(+) = N(2)-succinyl-L-ornithine + 2 NH4(+) + CO2 [RHEA:19533]
  Evidence for the pathway: by sequence model
Step 4 of 5: N-succinylglutamate 5-semialdehyde dehydrogenase, gene astD (Shal_3608), UniProt B0TU38, EC 1.2.1.71
  N-succinyl-L-glutamate 5-semialdehyde + NAD(+) + H2O = N-succinyl-L-glutamate + NADH + 2 H(+) [RHEA:10812]
  Function: Catalyzes the NAD-dependent reduction of succinylglutamate semialdehyde into succinylglutamate.
  Evidence for the pathway: by sequence model
